Pathway figure: PPARG ligands can induce (A) or suppress (B) expression of cox-2
Paper: The use of Cox-2 and PPARγ signaling in anti-cancer therapies. LUCIA KNOPFOVÁ, et al. Exp Ther Med. 2010 Mar-Apr;1(2):257-264. PMC3445927, F2

Caption: PPARγ ligands can induce (A) or suppress (B) expression of cox-2. (A) The PPARγ agonists can induce expression of cox-2 in either a PPARγ-dependent or -independent manner. PPARγ-dependent activation is initiated by interaction of the PPARγ-specific ligand with nuclear receptor that forms a heterodimer with ligand-activated retinoic X receptor (RXR). The PPARγ/RXR heterodimer then binds the peroxisome proliferator responsive element (PPRE) in the promoter region of the cox-2 gene and activates its transcription. PPARγ-independent activation can be also induced by PPARγ agonists by stimulation of the MAPK pathway that results in activation of NF-κB and AP-1. These transcription factors also regulate transcription of cox-2. (B) PPARγ agonists can also suppress cytokine-induced expression of cox-2 by both a PPARγ-dependent and -independent manner. The PPARγ/RXR heterodimer up-regulates transcription of IκB that prevents NF-κB from activating transcription of cox-2. PPARγ agonists can also inhibit the IκB kinase (IKK), thus preventing IκB phosphorylation (P), translocation of NF-κB to the nucleus and transcription of its target genes.
